Phosphatidylethanolamine biosynthesis in Hahella chejuensis (strain KCTC 2396)

Class: Phospholipid metabolism

Sub-pathway: phosphatidylethanolamine from CDP-diacylglycerol
Step 2 of 2: Phosphatidylserine decarboxylase proenzyme, gene psd (HCH_05397), UniProt Q2SBA8, EC 4.1.1.65
  a 1,2-diacyl-sn-glycero-3-phospho-L-serine + H(+) = a 1,2-diacyl-sn-glycero-3-phosphoethanolamine + CO2 [RHEA:20828]
  Cofactors: pyruvate
  Location: Cell membrane; Peripheral membrane protein
  Evidence for the pathway: by sequence model
